Relations of Homo sapiens ANAPC5 in Comparative Toxicogenomics Database, through Pathway Commons
Gene-to-gene relations here were derived automatically, often by joining two papers through a shared chemical. They need not mean that one gene acts on the other.

ANAPC5 is affected by (-)-demecolcine [PMID 23649840]; Aroclor 1254 [PMID 16934159]; CGP 52608 [PMID 28238834]; Copper [PMID 30911355]; FR900359 [PMID 37730182]; Glyphosate [PMID 31295307]; N-methyl-4-phenylpyridinium [PMID 24810058]; Vincristine [PMID 23649840]; all-trans-retinoic acid [PMID 17218384, 33167477]; bortezomib [PMID 17895889, 20977926]; butan-1-ol [PMID 29432896]; caffeine [PMID 35688186]; chelator [PMID 30911355]; copper(II) sulfate [PMID 19549813]; coumestrol [PMID 19167446]; formaldehyde [PMID 23649840]; lead(0) [PMID 19921347]; mercury dichloride [PMID 27188386]; methylparaben [PMID 31745603]; paracetamol [PMID 21420995]; phenobarbital [PMID 19159669]; tert-butyl hydroperoxide [PMID 15336504]; testosterone enanthate [PMID 17440010]; valproic acid [PMID 23179753, 25979313].
ANAPC5 is in a complex with RORA.